Pathway figure: The old dog
Paper: Genetics of obesity: can an old dog teach us new tricks?. Giles S. H. Yeo. Diabetologia. 2017;60(5):778-783. PMC6518377, F1
Text mining of the figure suggests these Homo sapiens genes: AGRP, MC4R, POMC, CPE

Caption: The old dog. POMC undergoes extensive post-translational processing to generate a range of smaller biologically active melanocortin peptides. Melanocortin signalling through MCR4 plays a key role in energy homeostasis. Disruption of the leptin–melanocortin pathway results in severe obesity in humans and mice. Existence of a human monogenic obesity syndrome or an obese mouse model is illustrated with an ‘obese man’ or an ‘obese mouse’. Lines ending in a circle indicate antagonism at a receptor. AgRP, agouti related peptide; CPE, carboxypeptidase E; PC1, prohormone convertase 1
